# pheT

Organism: Bacillus subtilis 168
Source: DBTBS 4.1

Genes
Genes Synonyms Direction Genome position Function COG ID
pheT
- 2927008..2929422 COG0072J

Operon evidence: Genome analysis; downstream gene is on the opposite strand
Reference: Wipat A, et al. (1996)

Promoters

No Data

Terminator

Terminator sequence Absolute position Position from stop codon Free energy [kcal/mol] Downstream of
AAAAAGCTTGCAGAGAAATCTGCAAGCTTTTTTCTATGAACG
     >>>>>>>>>    <<<<<<<<<
2926979..2927000
8..29
-18.8
pheT
